The Mycobacterial Phage PBI1 Gp36 Holin (Gp36 Hol) Family (TC 1.E.39)
============================================================

Transporter Classification Database family. Class 1: Channels/Pores; subclass 1.E: Holins.

The Gp36 Hol family consists of a single protein, Gp36 of Mycobacterial phage PBI1 (116 aas; 2 TMSs). This putative holin was identified by Castalao et al. (2012). It may be distantly related to members of TM family 1.E.36.